Dlx1 (distal-less homeobox 1)
Mus musculus, TRRUST v2

Content: regulatory links found by sentence-based text mining and checked by hand

Activated targets (1):
- Arx (aristaless related homeobox): PMID 15682394
